Uncharacterized oxidoreductase YdgJ (ydgJ, b1624, UniProt P77376)

Organism: Escherichia coli K-12 MG1655
EC: 1.-.-.-
General function: oxidoreductase activity

Gene Ontology
Function: oxidoreductase activity